dichlorodiaporthin biosynthetic gene cluster from Aspergillus oryzae RIB40 (MIBiG BGC0002237)

Organism: Aspergillus oryzae RIB40 (NCBI taxon 510516)
Biosynthetic class: PKS
Locus: AP007164.1, positions 1384493-1408051
Annotation: completeness unknown, quality questionable.

Compounds
- dichlorodiaporthin: SMILES COC1=CC(=C2C(=C1)C=C(OC2=O)C[C@H](C(Cl)Cl)O)O; bioactivity: cytotoxic at 9.0 µg/mL; database ids npatlas:NPA003721, chemspider:10269657

Genes, in cluster order
- AO090701000525 (BAE62224.1; 503 aa, + strand). predicted role: biosynthetic, additional
- AO090701000526 (BAE62225.1; 291 aa, - strand). predicted role: biosynthetic, additional; domain order PKS_KR
- AO090701000527 (BAE62226.1; 514 aa, + strand)
- AO090701000528 (BAE62227.1; 377 aa, - strand). predicted role: biosynthetic, additional
- AO090701000529 (BAE62228.1; 346 aa, + strand). predicted role: biosynthetic, additional
- AO090701000530 (BAE62229.1; 1891 aa, + strand). predicted role: biosynthetic; domain order SAT - PKS_KS(Iterative-KS) - PKS_AT - PT - PP-binding

References: PMID 27559694, PMID 33957045, doi:10.1002/anie.201604516